OR 1958
Homo sapiens, Comparative Toxicogenomics Database, MeSH C502618

OR 1958 results in decreased expression of mRNA:
- TNF (PMID 15589479)

OR 1958 results in decreased expression of protein:
- TNF (PMID 15589479)
